This diagram elucidates the mechanism by which AS-IV enhances the mitochondrial functionality of HSC to facilitate hematopoietic reconstruction
Astragaloside IV accelerates hematopoietic reconstruction by improving the AMPK/PGC1α-mediated mitochondrial function in hematopoietic stem cells. Ling Zhang, et al. Chin Med. 2025;20(NA). PMC11963557, F8

This diagram elucidates the mechanism by which AS-IV enhances the mitochondrial functionality of HSC to facilitate hematopoietic reconstruction. AS-IV activates the AMPK/PGC1α signaling pathway, thereby augmenting HSC mitochondrial function through the promotion of the TCA cycle, ATP synthesis, and an increase in mitochondrial membrane potential. The enhancement of mitochondrial function in HSC fosters their proliferation, ultimately expediting hematopoietic reconstruction

Candidate Homo sapiens genes, from OCR of the figure and alias matching: PRKAA1, PRKAA2, PRKAB1, PRKAB2, PRKAG1, PRKAG2, PRKAG3, PPARGC1A, FUT1, ATP8A2
